A compound

[Properties]
* Formula: C18H23N3O6
* Exact mass: 377.1587
* Mol weight: 377.39

[Classification]
* Prodrugs [br08324.html]

Name of this compound: Imidaprilat
KEGG compound C21519

[Cross-references]
* PubChem: 336445157
* ChEBI: 141520
